Drug: Isoaminile (INN)
KEGG drug D08088
Also called: Peracon (TN)

## Properties
* Formula: C16H24N2
* Exact mass: 244.1939
* Mol weight: 244.37

## Efficacy
* Antitussive

## Classification
* Anatomical Therapeutic Chemical (ATC) classification > R RESPIRATORY SYSTEM > R05 COUGH AND COLD PREPARATIONS > R05D COUGH SUPPRESSANTS, EXCL. COMBINATIONS WITH EXPECTORANTS > R05DB Other cough suppressants > R05DB04 Isoaminile

## Comment
* ATC code: R05DB04
* Chemical structure group: DG01083

## Cross-references
* CAS: 77-51-0
* PubChem: 96024778
* LigandBox: D08088
* NIKKAJI: J4.205F
